# Vercirnon sodium (USAN)
KEGG drug D10379

## Properties
  Formula: C22H20ClN2O4S. Na
  Exact mass: 466.0730
  Mol weight: 466.91

## Efficacy
  Anti-inflammatory, Chemokine receptor 9 antagonist

## Targets
  CCR9 (CD199)

## Pathways of the targets
  Cytokine-cytokine receptor interaction (hsa04060)
  Chemokine signaling pathway (hsa04062)
  Intestinal immune network for IgA production (hsa04672)

## Classification
  Target-based classification of drugs > Signaling molecules and receptors > Cytokine receptors > Chemokine receptors > CCR9 (CD199)

## Comment
  Anti-inflammatory intended to treat Crohn's disease and inflammatory bowel disease
  Chemical structure group: DG01370

## Cross-references
  CAS: 886214-18-2
  PubChem: 172232472
